uncharacterized protein
KEGG ortholog K09975

Functional classification:
KEGG Orthology (KO) > Not Included in Pathway or Brite > Poorly characterized > Function unknown

Genes in model organisms:
Escherichia coli K-12 MG1655: ves
Pseudomonas aeruginosa PAO1: PA5104

Cross-references:
COG: COG3758
